Pathway figure: Molecular Targets of Pinocembrin Underlying Its Regenerative Activities in Human Keratinocytes
Paper: Molecular Targets of Pinocembrin Underlying Its Regenerative Activities in Human Keratinocytes. Jirapak Ruttanapattanakul, et al. Pharmaceuticals (Basel). 2022 Aug;15(8):954. PMC9415973, F9
Candidate Homo sapiens genes, from OCR of the figure and alias matching: ZHX2, ARAF, BRAF, RAF1, MAP2K7, MAP2K1, MAP2K2, PIK3CA, PIK3CB, PIK3CD, PIK3CG, PIK3R3, PIK3R4, PIK3R5, PIK3R6, PIK3R1, PIK3R2, AKT1, AKT2, AKT3, EPHB2, MAPK1, MAPK3

Caption: Schematic figure illustrating that pinocembrin regulates human keratinocyte proliferation and survival. Pinocembrin increases the proliferation and survival of keratinocytes through both MAPK signal transduction pathway and PI3K/Akt signaling pathway.
